Pathway figure: 4,5,6,7-Tetrahydroindol-4-Ones as a Valuable Starting Point for the Synthesis of Polyheterocyclic Structures
Paper: 4,5,6,7-Tetrahydroindol-4-Ones as a Valuable Starting Point for the Synthesis of Polyheterocyclic Structures. Tomas Horsten, et al. Molecules. 2021 Aug;26(15):4596. PMC8348459, S26

Caption: Synthetic pathway toward tricyclic indoles from 1,3-dicarbonyls.
